glutaconyl-CoA/methylmalonyl-CoA decarboxylase subunit delta
KEGG ortholog K23352
Symbol: gcdD, mmdD

[Reactions catalysed]
- Glutaconyl-1-CoA <=> Crotonoyl-CoA + CO2 (R03028)

[Pathways]
- Benzoate degradation (map00362)
- Butanoate metabolism (map00650)
- Microbial metabolism in diverse environments (map01120)

[Functional classification]
- KEGG Orthology (KO) > Brite Hierarchies > Protein families: signaling and cellular processes > Transporters
- Transporters > Other transporters > Primary active transporters

[Cross-references]
- TC: 3.B.1.1.2 3.B.1.1.3 3.B.1.1.5

[References]
- Braune A et al. The sodium ion translocating glutaconyl-CoA decarboxylase from Acidaminococcus fermentans: cloning and function of the genes forming a second operon. Mol Microbiol 31:473-87 (1999) doi:10.1046/j.1365-2958.1999.01189.x
- Bott M et al. Methylmalonyl-CoA decarboxylase from Propionigenium modestum--cloning and sequencing of the structural genes and purification of the enzyme complex. Eur J Biochem 250:590-9 (1997) PMID:9428714
- Cohen GN et al. An integrated analysis of the genome of the hyperthermophilic archaeon Pyrococcus abyssi. Mol Microbiol 47:1495-512 (2003) doi:10.1046/j.1365-2958.2003.03381.x
